Participants:
- 1-octadecanoyl-2-(5Z,8Z,11Z,14Z)-eicosatetraenoyl-sn-glycero-3-phosphoethanolamine [1-stearoyl-2-arachidonoyl-sn-glycero-3-phosphoethanolamine zwitterion]: CHEBI:78268; formula C43H78NO8P, charge 0; SMILES CCCCC/C=C\C/C=C\C/C=C\C/C=C\CCCC(=O)O[C@H](COC(=O)CCCCCCCCCCCCCCCCC)COP(=O)([O-])OCC[NH3+]
- 1-O-hexadecyl-sn-glycero-3-phosphocholine [lysophosphatidylcholine O-16:0/0:0]: CHEBI:64496; formula C24H52NO6P, charge 0; SMILES CCCCCCCCCCCCCCCCOC[C@@H](O)COP(=O)([O-])OCC[N+](C)(C)C
- 1-octadecanoyl-sn-glycero-3-phosphoethanolamine [1-stearoyl-sn-glycero-3-phosphoethanolamine zwitterion]: CHEBI:75036; formula C23H48NO7P, charge 0; SMILES CCCCCCCCCCCCCCCCCC(=O)OC[C@@H](O)COP(=O)([O-])OCC[NH3+]
- 1-O-hexadecyl-2-(5Z,8Z,11Z,14Z)-eicosatetraenoyl-sn-glycero-3-phosphocholine [1-O-hexadecyl-2-arachidonoyl-sn-glycero-3-phosphocholine]: CHEBI:55430; formula C44H82NO7P, charge 0; SMILES CCCCC/C=C\C/C=C\C/C=C\C/C=C\CCCC(=O)O[C@H](COCCCCCCCCCCCCCCCC)COP(=O)([O-])OCC[N+](C)(C)C
Reaction SMILES (left to right): CCCCC/C=C\C/C=C\C/C=C\C/C=C\CCCC(=O)O[C@H](COC(=O)CCCCCCCCCCCCCCCCC)COP(=O)([O-])OCC[NH3+].CCCCCCCCCCCCCCCCOC[C@@H](O)COP(=O)([O-])OCC[N+](C)(C)C>>CCCCCCCCCCCCCCCCCC(=O)OC[C@@H](O)COP(=O)([O-])OCC[NH3+].CCCCC/C=C\C/C=C\C/C=C\C/C=C\CCCC(=O)O[C@H](COCCCCCCCCCCCCCCCC)COP(=O)([O-])OCC[N+](C)(C)C
Status: approved, chemically balanced.

Enzymes curated in Swiss-Prot (2 proteins, 2 organisms):
- Homo sapiens (Human): PLA2G4C, Cytosolic phospholipase A2 gamma (Q9UP65; physiological direction left-to-right; experimental; PMID:15944408, PMID:19501189)
- Mus musculus (Mouse): Pla2g4c, Cytosolic phospholipase A2 gamma (Q64GA5; physiological direction left-to-right; by similarity)

Literature: PMID:15944408, PMID:19501189

These participants make up RHEA:63776: 1-octadecanoyl-2-(5Z,8Z,11Z,14Z)-eicosatetraenoyl-sn-glycero-3-phosphoethanolamine + 1-O-hexadecyl-sn-glycero-3-phosphocholine = 1-octadecanoyl-sn-glycero-3-phosphoethanolamine + 1-O-hexadecyl-2-(5Z,8Z,11Z,14Z)-eicosatetraenoyl-sn-glycero-3-phosphocholine
